Regulon: Cobalamin regulon
Species: Thermus aquaticus Y51MC23
Database: RegPrecise 3
Biological process: Cobalamin biosynthesis
Effector: Adenosylcobalamin
Regulator family: RF00174
Regulog: Cobalamin - Deinococcus-Thermus
Regulator type: RNA regulatory element
Size: 18 genes in 3 operons
Method: comparative genomics reconstruction; positions are relative to the first gene's start codon

Regulated operons:
- achX-nrdB-nrdA. Element: GGAAGTCCGGTGCAA... at -260 (score 37.4). Genes: achX (TaqDRAFT_3194): Acyl-CoA hydrolase (EC 3.1.2.20); nrdB (TaqDRAFT_3195): Ribonucleotide reductase of class Ia (aerobic), beta subunit (EC 1.17.4.1); nrdA (TaqDRAFT_3196): Ribonucleotide reductase of class Ia (aerobic), alpha subunit (EC 1.17.4.1).
- hoxN-cbiD-cbiC-cbiET-cbiL-cbiF-cbiH-cbiG-cbiX-DUF3209-cobA. Element: AAAGGGGGAAGACCG... at -204 (score 42.1). Genes: hoxN (TaqDRAFT_5285): HoxN/HupN/NixA family cobalt transporter; cbiD (TaqDRAFT_5284): Cobalt-precorrin-6 synthase, anaerobic; cbiC (TaqDRAFT_5283): Cobalt-precorrin-8x methylmutase (EC 5.4.1.2); cbiET (TaqDRAFT_5282): Cobalt-precorrin-6y C5-methyltransferase (EC 2.1.1.-) / Cobalt-precorrin-6y C15-methyltransferase [decarboxylating] (EC 2.1.1.-); cbiL (TaqDRAFT_5281): Cobalt-precorrin-2 C20-methyltransferase (EC 2.1.1.130); cbiF (TaqDRAFT_5280): Cobalt-precorrin-4 C11-methyltransferase (EC 2.1.1.133); cbiH (TaqDRAFT_5279): Cobalt-precorrin-3b C17-methyltransferase; cbiG (TaqDRAFT_5278): Cobalamin biosynthesis protein CbiG; cbiX (TaqDRAFT_5277): Sirohydrochlorin cobaltochelatase (EC 4.99.1.3); DUF3209 (TaqDRAFT_5276): Hypothetical protein implicated in coenzyme B12 biosynthesis; cobA (TaqDRAFT_5275): Uroporphyrinogen-III methyltransferase (EC 2.1.1.107).
- btuF-btuC-btuD-COG3411. Element: CAGGTCCCGTTTGCC... at -291 (score 55.7). Genes: btuF (TaqDRAFT_5534): Vitamin B12 ABC transporter, B12-binding component BtuF; btuC (TaqDRAFT_5535): Vitamin B12 ABC transporter, permease component; btuD (TaqDRAFT_5536): Vitamin B12 ABC transporter, ATP-binding component; COG3411 (TaqDRAFT_5537): Thioredoxin domain protein.
